EC 7.1.1.2: NADH:ubiquinone reductase (H+-translocating) (BRENDA) (part 3 of 12)
Names used in Bos taurus: NDH-1 (proton-pumping NADH-ubiquinone oxidoreductase) [Satoh 1996]; NADH:ubiquinone oxidoreductase [Zakharova 2002, Grivennikova 2003b, Loskovich 2005, Sherwood 2006, Sharpley 2006a, Vinogradov 2005, Gostimskaya 2006, Sharpley 2006b, Gabaldon 2005, Kussmaul 2006, Reda 2008, King 2009, Chapuis 2009, Birrell 2013, Birrell 2011, Roberts 2012]; complex I [Grivennikova 2003b, Loskovich 2005, Sherwood 2006, Yano 2005, Sharpley 2006a, Duval 2006, Fujita 2006, Vinogradov 2005, Ichimaru 2006, Sharpley 2006b, Gabaldon 2005, Kussmaul 2006, Abe 2008, Reda 2008, King 2009, Ohnishi 2008, Chapuis 2009, Murai 2009, Ohnishi 2010, Bironaite 1991, Cenas 1991, Birrell 2013, Chen 2010, Birrell 2011, Roberts 2012]; complex 1 [Andreani 2004]; NADH-ubiquinone reductase [Andreani 2004]; NADH:coenzyme Q oxidoreductase [Nakashima 2002, Hano 2003b]; NADH:external quinone reductase [Loskovich 2005]; mitochondrial complex I [Abe 2005]; NADH-ubiquinone oxidoreductase [Abe 2005, Yano 2005, Duval 2006, Fujita 2006, Ichimaru 2006, Abe 2008, Murai 2009, Ohnishi 2010, Chen 2010]; NADH-Q1 oxidoreductase [Yano 2005, Chapuis 2009]; respiratory complex I [Gostimskaya 2006, Grivennikova 2011, Birrell 2011, Roberts 2012]; NADH-CoQ oxidoreductase [Ohnishi 2008]; NADHubiquinone Q1 oxidoreductase [Chapuis 2009]; mitochondrial proton-pumping NADH-ubiquinone oxidoreductase [Murai 2009]; NADH: ubiquinone reductase [Bironaite 1991]; mitochondrial NADH:ubiquinone oxidoreductase [Grivennikova 2011]; NADH:HAR reductase [Grivennikova 2011]

Protein in Escherichia coli: GR19N [Meinhardt 1989]; wild-type and cells defective for NADH dehydrogenase I [Pruess 1994]; enzyme form NDH-1 [David 2002]; NDH-1 and NDH-2 [Satoh 1996]; studied in [Yagi 1990, Hayashi 1989, Hayashi 1990, Stolpe 2004, Friedrich 2005, Uhlmann 2005, Sinegina 2005, Kao 2005, Amarneh 2006, Velazquez 2005, Ohnishi 2005, Kervinen 2006, Flemming 2006, Flemming 2005, Esterhazy 2008, Pohl 2008, Euro 2008, Schneider 2008, Verkhovskaya 2013, Morina 2011, Narayanan 2013, Hielscher 2013, Deris 2014, Narayanan 2016]; Bl21 strain [Sazanov 2003]; mutant derivative of strain BW25113 from which the nuo operon is deleted by genomic replacement [Steimle 2011]; gene nuoA encoding a membrane-spanning subunit of complex I [Virzintiene 2011]
Natural substrates and products in Escherichia coli: NADH + ubiquinone -> ? (mutations in NADH:ubiquinone oxidoreductase NADH of Escherichia coli affect growth on mixed amino acids, because the large NADH/NAD+ ratio inhibits enzymes, e.g. citrate synthase and malate dehydrogenase, shared by the tricarboxylic acid cycle and the glyoxylate shunt) [Pruess 1994]; NADH + ubiquinone -> ? [Satoh 1996]; FMN-dependent NADH-quinone reductase induced by menadione [Hayashi 1990]; complex I is a primary electrogenic proton pump and may be capable of secondary sodium antiport. The magnitude of the pH-gradient depends on the sodium concentration [Stolpe 2004]; NADH + H+ + ubiquinone -> NAD+ + ubiquinol (the energy-converting NADH:ubiquinone oxidoreductase (respiratory complex I), couples the transfer of electrons from NADH to ubiquinone with the translocation of protons across the membrane) [Pohl 2008]; NADH + H+ + ubiquinone -> NAD+ + ubiquinol (conserved lysine residues of the membrane subunit NuoM are involved in energy conversion by the proton-pumping NADH:ubiquinone oxidoreductase) [Euro 2008]; NADH + ubiquinone + 6 H+[side 1] -> NAD+ + ubiquinol + 7 H+[side 2] [Steimle 2011, Verkhovskaya 2013, Morina 2011, Narayanan 2013]
Substrates and products in Escherichia coli: NADH + ubiquinone -> NAD+ + ubiquinol [Meinhardt 1989, Pruess 1994, David 2002, Satoh 1996, Yagi 1990, Friedrich 2005, Uhlmann 2005, Sinegina 2005, Ohnishi 2005, Kervinen 2006, Flemming 2006, Flemming 2005]; NADH + decylubiquinone -> NAD+ + decylubiquinol [David 2002, Sinegina 2005, Kervinen 2006]; NADH + ubiquinone-2 -> NAD+ + reduced ubiquinol-2 [David 2002]; 2 ferricyanide + NADH -> 2 ferrocyanide + NAD+ + H+ [Hayashi 1989, Hayashi 1990, Flemming 2006]; NADH + menadione -> NAD+ + menadiol (menadione is a poor electron acceptor) [Hayashi 1989]; NADH + oxidized 2,6-dichlorophenolindophenol + H+ -> NAD+ + reduced 2,6-dichlorophenolindophenol (2,6-dichlorophenolindophenol is a poor electron acceptor) [Hayashi 1989]; NADH + ubiquinone-1 -> NAD+ + ubiquinol-1 [Hayashi 1989]; 2,3-dimethyl-1,4-naphthoquinone + NADH + H+ -> 2,3-dimethyl-1,4-hydronaphthoquinol + NAD+ [Hayashi 1990]; 2-methyl-1,4-naphthoquinone + NADH + H+ -> 2-methyl-1,4-naphthoquinol + NAD+ (specific for NADH) [Hayashi 1990]; 2-methyl-1,4-naphthoquinone + NADH + H+ -> 2-methyl-1,4-naphthoquinol + NAD+ (i.e. menadione) [Hayashi 1990]; benzoquinone + NADH + H+ -> benzohydroquinone + NAD+ [Hayashi 1990]; no activity with coenzyme Q10 [Hayashi 1990]; oxidized 2,6-dichlorophenolindophenol + NADH + H+ -> reduced 2,6-dichlorophenolindophenol + NAD+ [Hayashi 1990]; ubiquinone-1 + NADH + H+ -> ubiquinol-1 + NAD+ [Hayashi 1990]; NADH + decyl-ubiquinone -> NAD+ + decyl-ubiquinol [Friedrich 2005]; NADH + hexaammineruthenium-III-chloride -> NAD+ + ? [Sinegina 2005]; NADH + ubiquinone-8 -> NAD+ + ubiquinol-8 [Sinegina 2005]; deamino-NADH + dimethoxy-5-methyl-6-decyl-1,4-benzoquinone -> deamino-NAD+ + reduced dimethoxy-5-methyl-6-decyl-1,4-benzoquinone [Kao 2005]; 2 ferricyanide + deamino-NADH -> 2 ferrocyanide + deamino-NAD+ + H+ [Amarneh 2006, Flemming 2006]; deamino-NADH + ubiquinone -> deamino-NAD+ + ubiquinol [Amarneh 2006]; NADH + hexammineruthenium-(III)-chloride -> NAD+ + ? [Kervinen 2006]; amplex red + NADH + O2 -> resorufin + NAD+ + H2O2 (the rate of H2O2 formation by complex I strongly depends upon the NAD+/NADH ratio) [Esterhazy 2008]; dihydroethidium + O2 -> ethidium + H2O2 (dihydroethidium reduction shows that, upon reducing O2, it produces approximately 20% superoxide and 80% H2O2) [Esterhazy 2008]; NADPH + H+ + ubiquinone -> NADP+ + ubiquinol [Pohl 2008]; NADH + H+ + decylubiquinone -> NAD+ + decylubiquinol [Euro 2008]; NADPH + ubiquinone + 6 H+[side 1] -> NADP+ + ubiquinol + 7 H+[side 2] (NADPH is a poor substrate of the complex) [Morina 2011]
Substrates and products in Escherichia coli: midpoint potentials for the redox transitions of the quinone radicals in complex I are -37 and -235 mV at pH 6 with an absorption around 325 nm and a fluorescence emission at 460/475 nm [Hielscher 2013]; NADH + ubiquinone-1 + 5 H+[side 1] -> NAD+ + ubiquinol-1 + 4 H+[side 2] [Deris 2014]
Cofactors in Escherichia coli: NADH [Meinhardt 1989, Pruess 1994, David 2002, Satoh 1996, Yagi 1990, Hayashi 1989, Sazanov 2003, Stolpe 2004, Friedrich 2005, Uhlmann 2005, Sinegina 2005, Kao 2005, Amarneh 2006, Velazquez 2005, Ohnishi 2005, Kervinen 2006, Flemming 2006, Flemming 2005, Euro 2008, Steimle 2011, Verkhovskaya 2013, Narayanan 2013]; FAD (2.97 nmol per mg of enzyme) [Hayashi 1989]; FAD (requires FMN or FAD as cofactor, FMN is more effective. Half-maximum activity is obtained with 0.00054 mM FMN or 0.0165 mM FAD) [Hayashi 1990]; FMN (enzyme requires FMN or FAD as cofactor, FMN is 30times more effective. Half-maximum activity is obtained with 0.00054 mM FMN or 0.0165 mM FAD) [Hayashi 1990]; NADH (no activity with NADPH) [Hayashi 1990]; FMN [Uhlmann 2005, Sinegina 2005, Velazquez 2005, Flemming 2006, Flemming 2005, Morina 2011]; deamino-NADH [Kao 2005]; FMN (O2 reacts with the fully reduced flavin mononucleotide) [Esterhazy 2008]; [2Fe-2S] cluster N1a is not the reductant of O2 in complex I, but has a specific role in determining the outcome of O2 reduction [Esterhazy 2008]; NADH (both arms of the Escherichia coli complex I are widened after the addition of NADH but not of NADPH. NADH-induced conformational changes are also detected in solution) [Pohl 2008]; NADPH (addition of NADH but not NADPH leads to an extension of the overall structure of the complex, although all cofactors of the complex are reduced by NADPH) [Pohl 2008]; FMN (noncovalently bound) [Verkhovskaya 2013]; NADPH is a poor substrate of the complex [Morina 2011]; NADH (binding of NADH includes interactions of the hydroxyl groups of the adenosine ribose with a conserved glutamic acid residue. Structural analysis revealed that due to steric hindrance and electrostatic repulsion, this residue most likely prevents the binding of NADPH, which is a poor substrate of the complex) [Morina 2011]; FMN (0.94-0.1 of FMN//1 mol of complex I) [Narayanan 2013]
Metals and ions in Escherichia coli: Iron (at least 4 different species of low-potential iron-sulfur clusters, characterization of the Fe-S clusters) [Meinhardt 1989]; Mg2+ (required for activity) [Hayashi 1989]; CaCl2 (5-10 mM optimal for activity) [Sazanov 2003]; NaCl (optimal concentration between 20 mM and 50 mM) [Sazanov 2003]; Fe-S (nine iron-sulfur clusters) [Uhlmann 2005, Flemming 2005]; [4Fe-4S] center [Sinegina 2005]; [2Fe-2S] (four clusters in the NuoE subunit) [Velazquez 2005]; [4Fe-4S] center (two clusters in the NuoF subunit) [Velazquez 2005]; Fe-S (contains 9 iron-sulfur clusters) [Flemming 2006]; Fe (enzyme contains Fe-S clusters) [Pohl 2008]; Fe2+ (8-9 FeS clusters per enzyme molecule, 8 of which are organized as a continuous eT chain connecting FMN and a ubiquinone binding site. Thermodynamic properties of FeS clusters, overview) [Verkhovskaya 2013]; Fe2+ (Fe-S cluster, 29.0-0.37 of iron/1 mol of complex I) [Narayanan 2013]; Mg2+ (almost no proton pumping activities detected in the absence of Mg2+) [Narayanan 2016]
Activators (+) in Escherichia coli: liponox DCH (required at 0.02% for optimum activity) [Hayashi 1989]; asolectin [Sinegina 2005]; dodecyl maltoside (strong stimulation of activity) [Sinegina 2005]
Inhibitors (-) in Escherichia coli: 4-(4-benzyl-phenoxy)-N-(3,4-dimethoxy-benzyl)-benzamide [Satoh 1996]; capsaicin (and synthetic capsaicin analogue. Several synthetic capsaicins discriminate between NDH-1 and NDH-2 much better than natural capsaicin) [Satoh 1996]; N-(3,4-dimethoxy-benzyl)-4-[4-(1,1-dimethyl-propyl)-phenoxy]-benzamide [Satoh 1996]; capsaicin (inhibition of enzymes involved in energy coupling site) [Yagi 1990]; liponox DCH (inhibitory at concentrations higher than 0.02%) [Hayashi 1989]; 3,3'-methylene-bis(4-hydroxycoumarin) [Hayashi 1990]; dicoumarol [Hayashi 1990]; CaCl2 (50 mM or greater) [Sazanov 2003]; 5-(N-ethyl-N-isopropyl)amiloride [Stolpe 2004]; benzamil [Stolpe 2004]; 5-(N-ethyl)-N-isopropylamiloride (IC50 : 0.1 mM) [Friedrich 2005]; benzamil (IC50: 0.07 mM) [Friedrich 2005]; dicyclohexylcarbodi-imide (90% inhibition, IC50: 0.25 mM) [Friedrich 2005]; rolliniastatin (strong inhibitor) [Sinegina 2005]; capsaicin-40 (0.01 mM) [Kao 2005]; N,N'-dicyclohexylcarbodiimide (2 mM, 71% inhibition) [Kao 2005]; capsaicin (0.3 mM, 88% inhibition) [Amarneh 2006]; vanillylnonanamide (0.4 mM) [Kervinen 2006]; Piericidin A [Flemming 2006, Morina 2011]; rolliniastatin [Euro 2008]; colistin [Deris 2014]; Polymyxin B (mixed inhibition with respect to ubiquinone-1 and non-competitive inhibition with respect to NADH) [Deris 2014]; polymyxin B1 [Deris 2014]; polymyxin B2 [Deris 2014]; 5-(N-ethyl-N-isopropyl)-amiloride (0.015 mM, up to 40% decrease in the proton pumping activity of the wild-type and subunit NuoL mutants D303A, D400A, D400E, no significant change in mutant D178N) [Narayanan 2016]; Zn2+ (at 2 mM Zn2+, proton pumping of the wild-type is selectively inhibited without affecting electron transfer, no inhibition in proton pumping of mutants D178N and D400A) [Narayanan 2016]
Ki in Escherichia coli: 0.00022 mM for dicoumarol (pH 7.5, 30°C) [Hayashi 1990]; 30 mM for vanillylnonanamide (mutant enzyme D213E) [Kervinen 2006]; 40 mM for vanillylnonanamide (wild type enzyme) [Kervinen 2006]; 41 mM for vanillylnonanamide (mutant enzyme D213N) [Kervinen 2006]; 43 mM for vanillylnonanamide (mutant enzyme E228D) [Kervinen 2006]
IC50 in Escherichia coli: 0.07 mM for benzamil (IC50: 0.07 mM) [Friedrich 2005]; 0.1 mM for 5-(N-ethyl)-N-isopropylamiloride (IC50 : 0.1 mM) [Friedrich 2005]; 0.25 mM for dicyclohexylcarbodi-imide (90% inhibition, IC50: 0.25 mM) [Friedrich 2005]; 0.045 mM for polymyxin B1 (pH not specified in the publication, temperature not specified in the publication) [Deris 2014]; 0.05 mM for Polymyxin B (pH not specified in the publication, temperature not specified in the publication) [Deris 2014]; 0.057 mM for polymyxin B2 (pH not specified in the publication, temperature not specified in the publication) [Deris 2014]; 0.251 mM for colistin (pH not specified in the publication, temperature not specified in the publication) [Deris 2014]
KM in Escherichia coli: 0.066 mM for decylubiquinone [David 2002]; 0.083 mM for ubiquinone-2 [David 2002]; 0.4 mM for ubiquinone-1 [David 2002]; 0.0438 mM for NADH (enzyme activated before assay, electron acceptor: ferricyanide) [Hayashi 1989]; 0.0452 mM for NADH (electron acceptor: ferricyanide) [Hayashi 1989]; 0.0483 mM for NADH (enzyme activated before assay, electron acceptor: ubiquinone-1) [Hayashi 1989]; 0.0965 mM for NADH (electron acceptor: ubiquinone-1) [Hayashi 1989]; 0.002 mM for menadione (pH 7.5, 30°C) [Hayashi 1990]; 0.132 mM for NADH (pH 7.5, 30°C) [Hayashi 1990]; 2-3 mM for decylubiquinone (mutant enzyme V206E) [Kervinen 2006]; 2-3 mM for decylubiquinone (mutant enzyme Y229H) [Kervinen 2006]; 25 mM for decylubiquinone (mutant enzyme H210T) [Kervinen 2006]; 33 mM for decylubiquinone (mutant enzyme D213E) [Kervinen 2006]; 34 mM for decylubiquinone (mutant enzyme D213N) [Kervinen 2006]; 37 mM for decylubiquinone (mutant enzyme R209F) [Kervinen 2006]; 40 mM for decylubiquinone (mutant enzyme E228D) [Kervinen 2006]; 43 mM for decylubiquinone (wild type enzyme) [Kervinen 2006]; 43 mM for decylubiquinone (mutant enzyme E216A) [Kervinen 2006]; 0.01 mM for NADH [Pohl 2008]; 1.8 mM for NADPH [Pohl 2008]; 0.0057 mM for NADH (mutant E183H, pH 6.0, 30°C) [Morina 2011]; 0.0058 mM for NADH (mutant E183D, pH 6.0, 30°C) [Morina 2011]; 0.012 mM for NADH (mutant E183Q, pH 6.0, 30°C) [Morina 2011]; 0.013 mM for NADH (wild-type enzyme, pH 6.0, 30°C) [Morina 2011]; 0.014 mM for NADH (mutant E183N, pH 6.0, 30°C) [Morina 2011]; 0.025 mM for NADPH (mutant E183H, pH 6.0, 30°C) [Morina 2011]; 0.045 mM for NADPH (mutant E183Q, pH 6.0, 30°C) [Morina 2011]; 0.39 mM for NADPH (mutant E183D, pH 6.0, 30°C) [Morina 2011]; 0.48 mM for NADPH (mutant E183N, pH 6.0, 30°C) [Morina 2011]; 1.87 mM for NADPH (wild-type enzyme, pH 6.0, 30°C) [Morina 2011]
kcat in Escherichia coli: 1500 s-1 for hexaammineruthenium-III-chloride [Sinegina 2005]; 2-8 s-1 for NADH (mutant E183Q, pH 6.0, 30°C) [Morina 2011]; 3 s-1 for NADPH (wild-type enzyme, pH 6.0, 30°C) [Morina 2011]; 10 s-1 for NADPH (mutant E183H, pH 6.0, 30°C) [Morina 2011]; 11 s-1 for NADPH (mutant E183N, pH 6.0, 30°C) [Morina 2011]; 11 s-1 for NADH (mutant E183N, pH 6.0, 30°C) [Morina 2011]; 14 s-1 for NADPH (mutant E183Q, pH 6.0, 30°C) [Morina 2011]; 26 s-1 for NADH (wild-type enzyme, pH 6.0, 30°C) [Morina 2011]; 34 s-1 for NADPH (mutant E183D, pH 6.0, 30°C) [Morina 2011]; 37 s-1 for NADH (mutants E183D and E18H, pH 6.0, 30°C) [Morina 2011]
kcat/KM in Escherichia coli: 1.8 mM-1 s-1 for NADPH (wild-type enzyme, pH 6.0, 30°C) [Morina 2011]; 20 mM-1 s-1 for NADPH (mutant E183N, pH 6.0, 30°C) [Morina 2011]; 90 mM-1 s-1 for NADPH (mutant E183D, pH 6.0, 30°C) [Morina 2011]; 320 mM-1 s-1 for NADPH (mutant E183Q, pH 6.0, 30°C) [Morina 2011]; 400 mM-1 s-1 for NADPH (mutant E183H, pH 6.0, 30°C) [Morina 2011]; 800 mM-1 s-1 for NADH (mutant E183N, pH 6.0, 30°C) [Morina 2011]; 2000 mM-1 s-1 for NADH (wild-type enzyme, pH 6.0, 30°C) [Morina 2011]; 2300 mM-1 s-1 for NADH (mutant E183Q, pH 6.0, 30°C) [Morina 2011]; 6400 mM-1 s-1 for NADH (mutant E183D, pH 6.0, 30°C) [Morina 2011]; 6500 mM-1 s-1 for NADH (mutant E183H, pH 6.0, 30°C) [Morina 2011]
Specific activity in Escherichia coli: 58.2 µmol/min/mg [David 2002]; 57.9 µmol/min/mg [Sazanov 2003]; 48 µmol/min/mg [Stolpe 2004]; 2.2 µmol/min/mg (membrane extract, using hexaammineruthenium-III-chloride as substrate) [Sinegina 2005]; 90 µmol/min/mg (after purification, using hexaammineruthenium-III-chloride as substrate) [Sinegina 2005]; 0.04 µmol/min/mg (mutant enzyme E36A, using deamino-NADH as electron donor) [Kao 2005]; 0.042 µmol/min/mg (mutant enzyme E36Q, using deamino-NADH as electron donor) [Kao 2005]; 0.08 µmol/min/mg (mutant enzyme R25A/R26A, using deamino-NADH as electron donor) [Kao 2005]; 0.149 µmol/min/mg (mutant enzyme E72Q, using deamino-NADH as electron donor) [Kao 2005]; 0.151 µmol/min/mg (mutant enzyme R25A, using deamino-NADH as electron donor) [Kao 2005]; 0.176 µmol/min/mg (mutant enzyme R25K, using deamino-NADH as electron donor) [Kao 2005]; 0.222 µmol/min/mg (mutant enzyme R26A, using deamino-NADH as electron donor) [Kao 2005]; 0.273 µmol/min/mg (mutant enzyme E72A, using deamino-NADH as electron donor) [Kao 2005]; 0.351 µmol/min/mg (mutant enzyme G21V, using deamino-NADH as electron donor) [Kao 2005]; 0.514 µmol/min/mg (mutant enzyme F15A, using deamino-NADH as electron donor) [Kao 2005]; 0.556 µmol/min/mg (mutant enzyme R85K, using deamino-NADH as electron donor) [Kao 2005]; 0.564 µmol/min/mg (mutant enzyme R85A, using deamino-NADH as electron donor) [Kao 2005]; 0.568 µmol/min/mg (mutant enzyme R87A, using deamino-NADH as electron donor) [Kao 2005]; 0.571 µmol/min/mg (wild type enzyme, using deamino-NADH as electron donor) [Kao 2005]; 0.603 µmol/min/mg (mutant enzyme R87K, using deamino-NADH as electron donor) [Kao 2005]; 0.62 µmol/min/mg (mutant enzyme R26K, using deamino-NADH as electron donor) [Kao 2005]; 0.57 µmol/min/mg (in 50 mM MOPS containing 10 mM MgCl2 at pH 7.3, using 0.25 mM deamino-NADH as substrate) [Amarneh 2006]; 0.163 µmol/min/mg (mutant enzyme E228Q, using hexammineruthenium-(III)-chloride as substrate) [Kervinen 2006]; 0.211 µmol/min/mg (mutant enzyme R209H, using NADH as substrate) [Kervinen 2006]; 0.213 µmol/min/mg (mutant enzyme E228K, using hexammineruthenium-(III)-chloride as substrate) [Kervinen 2006]; 0.229 µmol/min/mg (mutant enzyme R209F, using hexammineruthenium-(III)-chloride as substrate) [Kervinen 2006]; 0.245 µmol/min/mg (mutant enzyme D213E, using hexammineruthenium-(III)-chloride as substrate) [Kervinen 2006]; 0.249 µmol/min/mg (mutant enzyme R209H, using hexammineruthenium-(III)-chloride as substrate) [Kervinen 2006]
Specific activity in Escherichia coli: 0.256 µmol/min/mg (mutant enzyme R209F, using NADH as substrate) [Kervinen 2006]; 0.259 µmol/min/mg (mutant enzyme V206E, using hexammineruthenium-(III)-chloride as substrate) [Kervinen 2006]; 0.265 µmol/min/mg (mutant enzyme R209K, using hexammineruthenium-(III)-chloride as substrate) [Kervinen 2006]; 0.268 µmol/min/mg (mutant enzyme H210T, using NADH as substrate) [Kervinen 2006]; 0.268 µmol/min/mg (mutant enzyme R209K, using NADH as substrate) [Kervinen 2006]; 0.274 µmol/min/mg (mutant enzyme E228K, using NADH as substrate) [Kervinen 2006]; 0.274 µmol/min/mg (mutant enzyme Y229H, using hexammineruthenium-(III)-chloride as substrate) [Kervinen 2006]; 0.305 µmol/min/mg (mutant enzyme E228D, using hexammineruthenium-(III)-chloride as substrate) [Kervinen 2006]; 0.31 µmol/min/mg (mutant enzyme H210F, using NADH as substrate) [Kervinen 2006]; 0.313 µmol/min/mg (mutant enzyme V206E, using NADH as substrate) [Kervinen 2006]; 0.316 µmol/min/mg (mutant enzyme H210T, using hexammineruthenium-(III)-chloride as substrate) [Kervinen 2006]; 0.32 µmol/min/mg (mutant enzyme E228Q, using NADH as substrate) [Kervinen 2006]; 0.324 µmol/min/mg (mutant enzyme D213E, using NADH as substrate) [Kervinen 2006]; 0.329 µmol/min/mg (mutant enzyme H210F, using hexammineruthenium-(III)-chloride as substrate) [Kervinen 2006]; 0.341 µmol/min/mg (mutant enzyme D213N, using NADH as substrate) [Kervinen 2006]; 0.348 µmol/min/mg (mutant enzyme Y229H, using NADH as substrate) [Kervinen 2006]; 0.354 µmol/min/mg (mutant enzyme E216A, using hexammineruthenium-(III)-chloride as substrate) [Kervinen 2006]; 0.368 µmol/min/mg (mutant enzyme D213N, using hexammineruthenium-(III)-chloride as substrate) [Kervinen 2006]; 0.424 µmol/min/mg (mutant enzyme E228D, using NADH as substrate) [Kervinen 2006]; 0.442 µmol/min/mg (mutant enzyme E216A, using NADH as substrate) [Kervinen 2006]; 0.63 µmol/min/mg (wild type enzyme, using NADH as substrate) [Kervinen 2006]; 0.8 µmol/min/mg (wild type enzyme, using hexammineruthenium-(III)-chloride as substrate) [Kervinen 2006]; NADH/ferricyanide oxidoreductase activity (measured as ferricyanide reduction) and NAD(P)H oxidase activity (measured as oxygen consumption) of cytoplasmic membranes from Escherichia coli recombinantly expressing the enzyme [Morina 2011]

References:
[Meinhardt 1989] Meinhardt, S.W.; Matsushita, K.; Kaback, H.R.; Ohnishi, T. EPR characterization of the iron-sulfur-containing NADH-ubiquinone oxidoreductase of the Escherichia coli aerobic respiratory chain (1989), Biochemistry, 28, 2153-2160.
[Pruess 1994] Pruess, B.M.; Nelms, J.M.; Park, C.; Wolfe, A.J. Mutations in NADH:ubiquinone oxidoreductase of Escherichia coli affect growth on mixed amino acids (1994), J. Bacteriol., 176, 2143-2150.
[David 2002] David, P.; Baumann, M.; Wikstrom, M.; Finel, M. Interaction of purified NDH-1 from Escherichia coli with ubiquinone analogues (2002), Biochim. Biophys. Acta, 1553, 268-278.
[Satoh 1996] Satoh, T.; Miyoshi, H.; Sakamoto, K.; Iwamura, H. Comparison of the inhibitory action of synthetic capsaicin analogs with various NADH-ubiquinone oxidoreductases (1996), Biochim. Biophys. Acta, 1273, 21-30.
[Yagi 1990] Yagi, T. Inhibition by capsaicin of NADH-quinone oxidoreductase is correlated with the presence of energy-coupling site 1 in various organisms (1990), Arch. Biochem. Biophys., 281, 305-311.
[Hayashi 1989] Hayashi, M.; Miyoshi, T.; Takashina, S.; Unemoto, T. Purification of NADH-ferricyanide dehydrogenase and NADH-quinone reductase from Escherichia coli membranes and their roles in the respiratory chain (1989), Biochim. Biophys. Acta, 977, 62-69.
[Hayashi 1990] Hayashi, M.; Hasegawa, K.; Oguni, Y.; Unemoto, T. Characterization of FMN-dependent NADH-quinone reductase induced by menadione in Escherichia coli (1990), Biochim. Biophys. Acta, 1035, 230-236.
[Zakharova 2002] Zakharova, N.V.; Zharova, T.V. Kinetic mechanism of mitochondrial NADH:ubiquinone oxidoreductase interaction with nucleotide substrates of the transhydrogenase reaction (2002), Biochemistry, 67, 1395-1404.
[Grivennikova 2003b] Grivennikova, V.G.; Roth, R.; Zakharova, N.V.; Hagerhall, C.; Vinogradov, A.D. The mitochondrial and prokaryotic proton-translocating NADH:ubiquinone oxidoreductases: similarities and dissimilarities of the quinone-junction sites (2003), Biochim. Biophys. Acta, 1607, 79-90.
[Andreani 2004] Andreani, A.; Granaiola, M.; Leoni, A.; Locatelli, A.; Morigi, R.; Rambaldi, M.; Recanatini, M.; Lenaz, G.; Fato, R.; Bergamini, C. Effects of new ubiquinone-imidazo[2,1-b]thiazoles on mitochondrial complex I (NADH-ubiquinone reductase) and on mitochondrial permeability transition pore (2004), Bioorg. Med. Chem., 12, 5525-5532.
[Nakashima 2002] Nakashima, Y.; Shinzawa-Itoh, K.; Watanabe, K.; Naoki, K.; Hano, N.; Yoshikawa, S. Steady-state kinetics of NADH:coenzyme Q oxidoreductase isolated from bovine heart mitochondria (2002), J. Bioenerg. Biomembr., 34, 11-19.
[Hano 2003b] Hano, N.; Nakashima, Y.; Shinzawa-Itoh, K.; Terada, H.; Yoshikawa, S. Effect of pH on the steady state kinetics of bovine heart NADH:coenzyme Q oxidoreductase (2003), J. Bioenerg. Biomembr., 35, 419-425.
[Sazanov 2003] Sazanov, L.A.; Carroll, J.; Holt, P.; Toime, L.; Fearnley, I.M. A role for native lipids in the stabilization and two-dimensional crystallization of the Escherichia coli NADH-ubiquinone oxidoreductase (complex I) (2003), J. Biol. Chem., 278, 19483-19491.
[Stolpe 2004] Stolpe, S.; Friedrich, T. The Escherichia coli NADH:ubiquinone oxidoreductase (complex I) is a primary proton pump but may be capable of secondary sodium antiport (2004), J. Biol. Chem., 279, 18377-18383.
[Loskovich 2005] Loskovich, M.V.; Grivennikova, V.G.; Cecchini, G.; Vinogradov, A.D. Inhibitory effect of palmitate on the mitochondrial NADH:ubiquinone oxidoreductase (complex I) as related to the active-de-active enzyme transition (2005), Biochem. J., 387, 677-683.
[Sherwood 2006] Sherwood, S.; Hirst, J. Investigation of the mechanism of proton translocation by NADH:ubiquinone oxidoreductase (complex I) from bovine heart mitochondria: does the enzyme operate by a Q-cycle mechanism? (2006), Biochem. J., 400, 541-550.
[Friedrich 2005] Friedrich, T.; Stolpe, S.; Schneider, D.; Barquera, B.; Hellwig, P. Ion translocation by the Escherichia coli NADH:ubiquinone oxidoreductase (complex I) (2005), Biochem. Soc. Trans., 33, 836-839.
[Abe 2005] Abe, M.; Murai, M.; Ichimaru, N.; Kenmochi, A.; Yoshida, T.; Kubo, A.; Kimura, Y.; Moroda, A.; Makabe, H.; Nishioka, T.; Miyoshi, H. Dynamic function of the alkyl spacer of acetogenins in their inhibitory action with mitochondrial complex I (NADH-ubiquinone oxidoreductase) (2005), Biochemistry, 44, 14898-14906.
[Uhlmann 2005] Uhlmann, M.; Friedrich, T. EPR signals assigned to Fe/S cluster N1c of the Escherichia coli NADH:ubiquinone oxidoreductase (complex I) derive from cluster N1a (2005), Biochemistry, 44, 1653-1658.
[Yano 2005] Yano, T.; Dunham, W.R.; Ohnishi, T. Characterization of the delta muH+-sensitive ubisemiquinone species (SQ(Nf)) and the interaction with cluster N2: new insight into the energy-coupled electron transfer in complex I (2005), Biochemistry, 44, 1744-1754.
[Sinegina 2005] Sinegina, L.; Wikstroem, M.; Verkhovsky, M.I.; Verkhovskaya, M.L. Activation of isolated NADH:ubiquinone reductase I (complex I) from Escherichia coli by detergent and phospholipids. Recovery of ubiquinone reductase activity and changes in EPR signals of iron-sulfur clusters (2005), Biochemistry, 44, 8500-8506.
[Kao 2005] Kao, M.C.; Nakamaru-Ogiso, E.; Matsuno-Yagi, A.; Yagi, T. Characterization of the membrane domain subunit NuoK (ND4L) of the NADH-quinone oxidoreductase from Escherichia coli (2005), Biochemistry, 44, 9545-9554.
[Sharpley 2006a] Sharpley, M.S.; Shannon, R.J.; Draghi, F.; Hirst, J. Interactions between phospholipids and NADH:ubiquinone oxidoreductase (complex I) from bovine mitochondria (2006), Biochemistry, 45, 241-248.
[Duval 2006] Duval, R.A.; Lewin, G.; Peris, E.; Chahboune, N.; Garofano, A.; Droese, S.; Cortes, D.; Brandt, U.; Hocquemiller, R. Heterocyclic analogues of squamocin as inhibitors of mitochondrial complex I. On the role of the terminal lactone of annonaceous acetogenins (2006), Biochemistry, 45, 2721-2728.
[Fujita 2006] Fujita, D.; Murai, M.; Nishioka, T.; Miyoshi, H. Light control of mitochondrial complex I activity by a photoresponsive inhibitor (2006), Biochemistry, 45, 6581-6586.
[Vinogradov 2005] Vinogradov, A.D.; Grivennikova, V.G. Generation of superoxide-radical by the NADH:ubiquinone oxidoreductase of heart mitochondria (2005), Biochemistry (Moscow), 70, 120-127.
[Gostimskaya 2006] Gostimskaya, I.S.; Cecchini, G.; Vinogradov, A.D. Topography and chemical reactivity of the active-inactive transition-sensitive SH-group in the mitochondrial NADH:ubiquinone oxidoreductase (Complex I) (2006), Biochim. Biophys. Acta, 1757, 1155-1161.
[Amarneh 2006] Amarneh, B.; De Leon-Rangel, J.; Vik, S.B. Construction of a deletion strain and expression vector for the Escherichia coli NADH:ubiquinone oxidoreductase (Complex I) (2006), Biochim. Biophys. Acta, 1757, 1557-1560.
[Ichimaru 2006] Ichimaru, N.; Abe, M.; Murai, M.; Senoh, M.; Nishioka, T.; Miyoshi, H. Function of the alkyl side chains of Deltalac-acetogenins in the inhibitory effect on mitochondrial complex I (NADH-ubiquinone oxidoreductase) (2006), Bioorg. Med. Chem. Lett., 16, 3555-3558.
[Velazquez 2005] Velazquez, I.; Nakamaru-Ogiso, E.; Yano, T.; Ohnishi, T.; Yagi, T. Amino acid residues associated with cluster N3 in the NuoF subunit of the proton-translocating NADH-quinone oxidoreductase from Escherichia coli (2005), FEBS Lett., 579, 3164-3168.
[Ohnishi 2005] Ohnishi, T.; Salerno, J.C. Conformation-driven and semiquinone-gated proton-pump mechanism in the NADH-ubiquinone oxidoreductase (complex I) (2005), FEBS Lett., 579, 4555-4561.
[Kervinen 2006] Kervinen, M.; Hinttala, R.; Helander, H.M.; Kurki, S.; Uusimaa, J.; Finel, M.; Majamaa, K.; Hassinen, I.E. The MELAS mutations 3946 and 3949 perturb the critical structure in a conserved loop of the ND1 subunit of mitochondrial complex I (2006), Hum. Mol. Genet., 15, 2543-2552.
[Flemming 2006] Flemming, D.; Hellwig, P.; Lepper, S.; Kloer, D.P.; Friedrich, T. Catalytic importance of acidic amino acids on subunit NuoB of the Escherichia coli NADH:ubiquinone oxidoreductase (complex I) (2006), J. Biol. Chem., 281, 24781-24789.
[Sharpley 2006b] Sharpley, M.S.; Hirst, J. The inhibition of mitochondrial complex I (NADH:ubiquinone oxidoreductase) by Zn2+ (2006), J. Biol. Chem., 281, 34803-34809.
[Gabaldon 2005] Gabaldon, T.; Rainey, D.; Huynen, M.A. Tracing the evolution of a large protein complex in the eukaryotes, NADH:ubiquinone oxidoreductase (Complex I) (2005), J. Mol. Biol., 348, 857-870.
[Flemming 2005] Flemming, D.; Stolpe, S.; Schneider, D.; Hellwig, P.; Friedrich, T. A possible role for iron-sulfur cluster N2 in proton translocation by the NADH: ubiquinone oxidoreductase (complex I) (2005), J. Mol. Microbiol. Biotechnol., 10, 208-222.
[Kussmaul 2006] Kussmaul, L.; Hirst, J. The mechanism of superoxide production by NADH:ubiquinone oxidoreductase (complex I) from bovine heart mitochondria (2006), Proc. Natl. Acad. Sci. USA, 103, 7607-7612.
[Esterhazy 2008] Esterhazy, D.; King, M.S.; Yakovlev, G.; Hirst, J. Production of reactive oxygen species by complex I (NADH:ubiquinone oxidoreductase) from Escherichia coli and comparison to the enzyme from mitochondria (2008), Biochemistry, 47, 3964-3971.
[Pohl 2008] Pohl, T.; Schneider, D.; Hielscher, R.; Stolpe, S.; Doerner, K.; Kohlstaedt, M.; Boettcher, B.; Hellwig, P.; Friedrich, T. Nucleotide-induced conformational changes in the Escherichia coli NADH:ubiquinone oxidoreductase (complex I) (2008), Biochem. Soc. Trans., 36, 971-975.
[Abe 2008] Abe, M.; Kubo, A.; Yamamoto, S.; Hatoh, Y.; Murai, M.; Hattori, Y.; Makabe, H.; Nishioka, T.; Miyoshi, H. Dynamic function of the spacer region of acetogenins in the inhibition of bovine mitochondrial NADH-ubiquinone oxidoreductase (complex I) (2008), Biochemistry, 47, 6260-6266.
[Reda 2008] Reda, T.; Barker, C.D.; Hirst, J. Reduction of the iron-sulfur clusters in mitochondrial NADH:ubiquinone oxidoreductase (complex I) by EuII-DTPA, a very low potential reductant (2008), Biochemistry, 47, 8885-8893.
[King 2009] King, M.S.; Sharpley, M.S.; Hirst, J. Reduction of hydrophilic ubiquinones by the flavin in mitochondrial NADH:ubiquinone oxidoreductase (Complex I) and production of reactive oxygen species (2009), Biochemistry, 48, 2053-2062.
[Euro 2008] Euro, L.; Belevich, G.; Verkhovsky, M.I.; Wikstroem, M.; Verkhovskaya, M. Conserved lysine residues of the membrane subunit NuoM are involved in energy conversion by the proton-pumping NADH:ubiquinone oxidoreductase (Complex I) (2008), Biochim. Biophys. Acta, 1777, 1166-1172.
[Schneider 2008] Schneider, D.; Pohl, T.; Walter, J.; Doerner, K.; Kohlstaedt, M.; Berger, A.; Spehr, V.; Friedrich, T. Assembly of the Escherichia coli NADH:ubiquinone oxidoreductase (complex I) (2008), Biochim. Biophys. Acta, 1777, 735-739.
[Ohnishi 2008] Ohnishi, T.; Ohnishi, S.T.; Shinzawa-Ito, K.; Yoshikawa, S. Functional role of coenzyme Q in the energy coupling of NADH-CoQ oxidoreductase (Complex I): stabilization of the semiquinone state with the application of inside-positive membrane potential to proteoliposomes (2008), Biofactors, 32, 13-22.
[Chapuis 2009] Chapuis, J.C.; Khdour, O.; Cai, X.; Lu, J.; Hecht, S.M. Synthesis and characterization of Deltalac-acetogenins that potently inhibit mitochondrial complex I (2009), Bioorg. Med. Chem., 17, 2204-2209.
[Murai 2009] Murai, M.; Sekiguchi, K.; Nishioka, T.; Miyoshi, H. Characterization of the inhibitor binding site in mitochondrial NADH-ubiquinone oxidoreductase by photoaffinity labeling using a quinazoline-type inhibitor (2009), Biochemistry, 48, 688-698.
[Ohnishi 2010] Ohnishi, S.T.; Salerno, J.C.; Ohnishi, T. Possible roles of two quinone molecules in direct and indirect proton pumps of bovine heart NADH-quinone oxidoreductase (complex I) (2010), Biochim. Biophys. Acta, 1797, 1891-1893.
[Bironaite 1991] Bironaite, D.; Cenas, N.; Kulys, J. The rotenone-insensitive reduction of quinones and nitrocompounds by mitochondrial NADH:ubiquinone reductase (1991), Biochim. Biophys. Acta, 1060, 203-209.
[Cenas 1991] Cenas, N.; Bironaite, D.; Kulys, J. On the mechanism of rotenone-insensitive reduction of quinones by mitochondrial NADH:ubiquinone reductase. The high affinity binding of NAD+ and NADH to the reduced enzyme form (1991), FEBS Lett., 284, 192-194.
[Steimle 2011] Steimle, S.; Bajzath, C.; Doerner, K.; Schulte, M.; Bothe, V.; Friedrich, T. Role of subunit NuoL for proton translocation by respiratory complex I (2011), Biochemistry, 50, 3386-3393.
[Birrell 2013] Birrell, J.A.; Hirst, J. Investigation of NADH binding, hydride transfer, and NAD+ dissociation during NADH oxidation by mitochondrial complex I using modified nicotinamide nucleotides (2013), Biochemistry, 52, 4048-4055.
[Chen 2010] Chen, X.; Qi, F.; Dash, R.K.; Beard, D.A. Kinetics and regulation of mammalian NADH-ubiquinone oxidoreductase (Complex I) (2010), Biophys. J., 99, 1426-1436.
[Grivennikova 2011] Grivennikova, V.G.; Gladyshev, G.V.; Vinogradov, A.D. Allosteric nucleotide-binding site in the mitochondrial NADH:ubiquinone oxidoreductase (respiratory complex I) (2011), FEBS Lett., 585, 2212-2216.
[Birrell 2011] Birrell, J.A.; King, M.S.; Hirst, J. A ternary mechanism for NADH oxidation by positively charged electron acceptors, catalyzed at the flavin site in respiratory complex I (2011), FEBS Lett., 585, 2318-2322.
[Virzintiene 2011] Virzintiene, E.; Trane, M.; Haegerhaell, C. Revised transmembrane orientation of the NADH:quinone oxidoreductase subunit NuoA (2011), FEBS Lett., 585, 3277-3283.
[Verkhovskaya 2013] Verkhovskaya, M.; Bloch, D.A. Energy-converting respiratory Complex I: on the way to the molecular mechanism of the proton pump (2013), Int. J. Biochem. Cell Biol., 45, 491-511.
[Morina 2011] Morina, K.; Schulte, M.; Hubrich, F.; Doerner, K.; Steimle, S.; Stolpe, S.; Friedrich, T. Engineering the respiratory complex I to energy-converting NADPH:ubiquinone oxidoreductase (2011), J. Biol. Chem., 286, 34627-34634.
[Roberts 2012] Roberts, P.G.; Hirst, J. The deactive form of respiratory complex I from mammalian mitochondria is a Na+/H+ antiporter (2012), J. Biol. Chem., 287, 34743-34751.
[Narayanan 2013] Narayanan, M.; Gabrieli, D.J.; Leung, S.A.; Elguindy, M.M.; Glaser, C.A.; Saju, N.; Sinha, S.C.; Nakamaru-Ogiso, E. Semiquinone and cluster N6 signals in His-tagged proton-translocating NADH:ubiquinone oxidoreductase (complex I) from Escherichia coli (2013), J. Biol. Chem., 288, 14310-14319.
[Hielscher 2013] Hielscher, R.; Yegres, M.; Voicescu, M.; Gnandt, E.; Friedrich, T.; Hellwig, P. Characterization of two quinone radicals in the NADH ubiquinone oxidoreductase from Escherichia coli by a combined fluorescence spectroscopic and electrochemical approach (2013), Biochemistry, 52, 8993-9000 .
[Deris 2014] Deris, Z.Z.; Akter, J.; Sivanesan, S.; Roberts, K.D.; Thompson, P.E.; Nation, R.L.; Li, J.; Velkov, T. A secondary mode of action of polymyxins against Gram-negative bacteria involves the inhibition of NADH-quinone oxidoreductase activity (2014), J. Antibiot., 67, 147-151 .
[Narayanan 2016] Narayanan, M.; Sakyiama, J.A.; Elguindy, M.M.; Nakamaru-Ogiso, E. Roles of subunit NuoL in the proton pumping coupling mechanism of NADH ubiquinone oxidoreductase (complex I) from Escherichia coli (2016), J. Biochem., 160, 205-215 .